Organism: Arabidopsis thaliana
Source: ATRM (Arabidopsis Transcriptional Regulatory Map)

Activated targets (4):
- CAB3 (AT1G29910), chlorophyll A/B binding protein 3: PMID 16500988
- XTR7 (AT4G14130), xyloglucan endotransglucosylase/hydrolase 15: PMID 15705950
- TT4 (AT5G13930), Chalcone and stilbene synthase family protein: PMID 15705950, 16500988
- LTP3 (AT5G59320), lipid transfer protein 3: PMID 18216857

Regulon: PIF4 regulon
Regulator gene: AT2G43010, phytochrome interacting factor 4
